Organism: Homo sapiens

Regulation collected from pathway and interaction resources:
AR (Androgen receptor) regulates transcription of [this gene product] [HTRIdb; PMID 20610535]
E2F4 (Transcription factor E2F4) regulates transcription of [this gene product] [HTRIdb, PAZAR, ReMap, DoRothEA confidence B; PMID 17531812]
Binding partners, no direction known: CUL1 [HINT, Wang; PMID 19762597, 33961781]; SKP1 [HINT, HPRD, HuRI, IntAct, SPIKE, Wang; PMID 10531037, 19762597, 32126207, 33961781, 21516116, 25416956, 32296183, 16189514]

Intercellular roles and location: intracellular

Target: FBXL5
Identifier: Q9UKA1
Protein name: F-box/LRR-repeat protein 5